Pathway: xylan degradation
Organism: Bacillus pumilus (Bacillus mesentericus)

Class: Glycan degradation

Member: Endo-1,4-beta-xylanase A, gene xynA, UniProt P00694, EC 3.2.1.8
  Endohydrolysis of (1->4)-beta-D-xylosidic linkages in xylans.
